Organism: Homo sapiens

Components:
the complex U12 small nuclear ribonucleoprotein complex (CPX-26487), 1 copy
PRPF4 (U4/U6 small nuclear ribonucleoprotein Prp4, UniProt O43172), 1 copy
SART1 (U4/U6.U5 tri-snRNP-associated protein 1, UniProt O43290), 1 copy
PRPF3 (U4/U6 small nuclear ribonucleoprotein Prp3, UniProt O43395), 1 copy
SNRNP200 (U5 small nuclear ribonucleoprotein 200 kDa helicase, UniProt O75643), 1 copy
PRPF6 (Pre-mRNA-processing factor 6, UniProt O94906), 1 copy
SNRPB (Small nuclear ribonucleoprotein-associated proteins B and B', UniProt P14678), 2 copies
SNU13 (NHP2-like protein 1, UniProt P55769), 1 copy
SNRPE (Small nuclear ribonucleoprotein E, UniProt P62304), 2 copies
SNRPF (Small nuclear ribonucleoprotein F, UniProt P62306), 2 copies
SNRPG (Small nuclear ribonucleoprotein G, UniProt P62308), 2 copies
SNRPD1 (Small nuclear ribonucleoprotein Sm D1, UniProt P62314), 2 copies
SNRPD2 (Small nuclear ribonucleoprotein Sm D2, UniProt P62316), 2 copies
SNRPD3 (Small nuclear ribonucleoprotein Sm D3, UniProt P62318), 2 copies
PRP4K (Serine/threonine-protein kinase PRP4 homolog, UniProt Q13523), 1 copy
EFTUD2 (116 kDa U5 small nuclear ribonucleoprotein component, UniProt Q15029), 1 copy
SNRNP35 (U11/U12 small nuclear ribonucleoprotein 35 kDa protein, UniProt Q16560)
USP39 (Ubiquitin carboxyl-terminal hydrolase 39, UniProt Q53GS9), 1 copy
SNRNP48 (U11/U12 small nuclear ribonucleoprotein 48 kDa protein, UniProt Q6IEG0)
PRPF8 (Pre-mRNA-processing-splicing factor 8, UniProt Q6P2Q9), 1 copy
CENATAC (Centrosomal AT-AC splicing factor, UniProt Q86UT8), 1 copy
PDCD7 (Programmed cell death protein 7, UniProt Q8N8D1)
PRPF31 (U4/U6 small nuclear ribonucleoprotein Prp31, UniProt Q8WWY3), 1 copy
SNRNP40 (U5 small nuclear ribonucleoprotein 40 kDa protein, UniProt Q96DI7), 1 copy
DDX23 (Probable ATP-dependent RNA helicase DDX23, UniProt Q9BUQ8), 1 copy
SNRNP25 (U11/U12 small nuclear ribonucleoprotein 25 kDa protein, UniProt Q9BV90), 1 copy
TXNL4B (Thioredoxin-like protein 4B, UniProt Q9NX01), 1 copy
ZMAT5 (Zinc finger matrin-type protein 5, UniProt Q9UDW3)
RNA URS000000A142_9606, 1 copy
RNA URS0000443498_9606, 1 copy
RNA URS0000631BD4_9606, 1 copy
RNA URS000075ADBA_9606, 1 copy

All protein subunits: CENATAC, DDX23, EFTUD2, PDCD7, PHF5A, PRP4K, PRPF3, PRPF31, PRPF4, PRPF6, PRPF8, SART1, SCNM1, SF3B1, SF3B2, SF3B3, SF3B4, SF3B5, SF3B6, SNRNP200, SNRNP25, SNRNP35, SNRNP40, SNRNP48, SNRPB, SNRPD1, SNRPD2, SNRPD3, SNRPE, SNRPF, SNRPG, SNU13, TXNL4B, USP39, ZMAT5
EC: 3.6.4.13, 3.4.19.12
Rhea reactions: RHEA:13065
PDB structures: 8Y6O, 8Y7E
EMDB maps: EMD-38993, EMD-39013
hu.MAP: huMAP3_04033.1
Evidence: biological system reconstruction evidence based on inference from background scientific knowledge used in manual assertion (ECO:0005547)
References: PMID 33509932, PMID 38484052, PMID 23074130, PMID 28965864

Complex: Minor Spliceosomal Pre-B complex
Complex Portal accession: CPX-26506
Also called: Minor Pre-B spliceosome complex

Precursor pre-catalytic Minor spliceosome (pre-B) complex. The Minor spliceosome catalyses the removal of an atypical (U12) class of eukaryotic precursor-mRNA (pre-mRNA) introns and is thought to excise approximately 1 in 300 introns in human pre-mRNA. U12 introns constitute roughly 0.5% of all introns, and are recognizable by their non-consensus AT-AC termini as well as a high degree of conservation at the 5' splice site. U12-dependent introns are thought to be evolutionarily ancient but absent in many species including model organisms such as Caenorhabditis elegans and Saccharomyces cerevisiae. The minor spliceosome contains several specific low-abundance snRNPs, including U11, U12, U4atac, U6atac and the common U5 snRNP also present in the major spliceosome. U12-type intron containing genes are mainly related to information processing functions, including DNA replication and repair, transcription, RNA processing, and translation, but can also be found in genes related to cytoskeletal organization, vesicular transport, and voltage-gated ion channel activity.

Properties: The U11 (CPX-26485) and U12 (CPX-26487) snRNPs interact with U4atac/U6atac.U5 tri-snRNP (CPX-26502) through four distinct interfaces (1-4) in the human minor pre-B complex: 1) U11 snRNP's SNRNP25 and PDCD7 recognise the 3' stem loop of U4atac snRNA, 2) U11 snRNP's SNRNP25 and SNRNP35 interacts with PRPF8, 3) U11 snRNP's DDX23 interacts with the 5'SS/U11 duplex, as well as U11 snRNP's SNRNP48 and, 4) U4 snRNP interacts with the U12 snRNP through CENATAC.

Gene Ontology: spliceosome conformational change to release U4 (or U4atac) and U1 (or U11) (GO:0000388); U12-type precatalytic spliceosome (GO:0071016); RNA exonuclease activity (GO:0004532)